syn-pimaradiene 3-monooxygenase
EC 1.14.14.68
Class: Oxidoreductases > Acting on paired donors, with incorporation or reduction of molecular oxygen > With reduced flavin or flavoprotein as one donor, and incorporation of one atom of oxygen into the other donor
Systematic name: 9beta-pimara7,15-diene,[reduced NADPH---hemoprotein reductase]:oxygen oxidoreductase (9beta-pimara-7,15-diene-3beta-ol-forming)
Also called: CYP701A8

## Reaction
- 9beta-pimara-7,15-diene + [reduced NADPH---hemoprotein reductase] + O2 = 9beta-pimara-7,15-diene-3beta-ol + [oxidized NADPH---hemoprotein reductase] + H2O

## Reactions in KEGG
- 9beta-Pimara-7,15-diene + [Reduced NADPH---hemoprotein reductase] + Oxygen <=> 9beta-Pimara-7,15-diene-3beta-ol + [Oxidized NADPH---hemoprotein reductase] + H2O (R11980)

## Substrates
- 9beta-pimara-7,15-diene; [reduced NADPH---hemoprotein reductase]; O2

## Products
- 9beta-pimara-7,15-diene-3beta-ol; [oxidized NADPH---hemoprotein reductase]; H2O

## Pathways
- Diterpenoid biosynthesis (map00904)
- Biosynthesis of secondary metabolites (map01110)

## Comment
- A cytochrome P-450 (heme-thiolate) protein isolated from rice, Oryza sativa.

## Orthologs
- ent-sandaracopimaradiene 3-hydroxylase / syn-pimaradiene 3-monooxygenase (CYP701A8, K21719)

## History
- EC 1.14.14.68 created 2018

## References
- Kitaoka N et al. Optimization of recombinant expression enables discovery of novel cytochrome P450 activity in rice diterpenoid biosynthesis. Appl Microbiol Biotechnol 99:7549-58 (2015) PMID:25758958
